Feedback mechanisms regulating p38A
The p38 MAP Kinase Family as Regulators of Proinflammatory Cytokine Production in Degenerative Diseases of the CNS. Adam D. Bachstetter, et al. Aging Dis. 2010 Dec;1(3):199-211. PMC3377763, F2

Feedback mechanisms regulating p38α. Inflammatory signals, such as TNFα and IL-1β, can activate the p38 pathway. Two downstream kinases of p38 are MK2 and MSK1/2. MK2 can promote an increase in TNFα, IL-1β and IL-6. These pro-inflammatory cytokines can then feed back onto the cell, activating the same pathway and amplifying the inflammation. MSK1/2 produces the phosphatase DUSP1, which dephosphorylates and deactivates p38. Two antiinflammatory cytokines IL-1ra and IL-10 are also regulated by MSK1/2 activation. These cytokines have the potential to antagonize the effects of IL-1β and suppress the inflammatory response.
